Organism: Homo sapiens

Function:
Thought to transport cystine out of lysosomes

Transport:
L-Cysteine: Lysosome => Cytosol; transporter in Lysosome

Enzyme or complex: Cystinosin (CTNS, UniProt O60931)